PM (cpd00419) in ModelSEED biochemistry

formula C8H13N2O2, charge 1, mass 169.0; SMILES Cc1ncc(CO)c(C[NH3+])c1O; InChIKey NHZMQXZHNVQTQA-UHFFFAOYSA-O

Synonyms: Pyridoxamine; [3-hydroxy-5-(hydroxymethyl)-2-methylpyridin-4-yl]methanaminium; pyridoxamine; pyridoxaminium cation

KEGG C00534; MetaCyc PYRIDOXAMINE; ChEBI 57761; BiGG pydam

Formed in:
- H2O + Pyridoxamine phosphate => Phosphate + PM (rxn01808, EC 3.1.3.74)
- PM [outside] <=> PM [inside] (rxn29116)
Consumed in:
- H2O + O2 + PM => NH3 + H2O2 + Pyridoxal (rxn01251, EC 1.4.3.5)
- Pyruvate + PM <=> L-Alanine + Pyridoxal (rxn01253, EC 2.6.1.30)
- Oxaloacetate + PM <=> L-Aspartate + Pyridoxal (rxn01254, EC 2.6.1.31)
- ATP + PM <=> ADP + H+ + Pyridoxamine phosphate (rxn01807, EC 2.7.1.35)
- 2-Oxoglutarate + PM <=> D-Glutamate + Pyridoxal (rxn04071, EC 2.6.1.54)
- 2 H2O2 + PM => 2 H2O + 0.5 O2 + NH3 + Pyridoxal (rxn09566)